Possible Homo sapiens genes, matched automatically to the figure's text: PDK1, TSC1, TSC2, RHEB, SGK1

Caption: mTOR signaling. mTOR exists in association with two different complexes, mTORC1 and mTORC2. mTORC1 consists of mTOR and regulatory associated protein of mTOR (Raptor), while mTORC2 consists of mTOR and rapamycin-independent companion of mTOR (Rictor). In the mTORC1 pathway, PI3K converts PIP2 into PIP3, which localizes Akt to the membrane. The TSC1 (hamartin) and TSC2 (tuberin) complex is inactivated by Akt-dependent phosphorylation. Inactivation of TSC2 results in activation of mTOR via the GTPase, Rheb. mTOR phosphorylates both p70 S6 kinase (p70S6K) and 4E-BP1 via independent pathways that promote cell proliferation. The mode of action of sirolimus is to bind the cytosolic protein FK-binding protein 12 (FKBP12) to destabilize the association between mTORC1 and raptor, preventing the downstream phosphorylation of p70S6K. In the mTORC2 pathway, there is downstream signaling to the AGC kinases Akt, PKCα, and SGK1. Phosphorylation of Akt at Serine 473 by mTORC2 primes Akt for further phosphorylation at Threonine 308.
Paper: Mammalian target of rapamycin inhibition in polycystic kidney disease: From bench to bedside. Hyun-Jung Kim, et al. Kidney Res Clin Pract. 2012 Sep;31(3):132-138. PMC4716095, Figure 1
Pathway figure: mTOR signaling
